# DIP-eta
Organism: Drosophila melanogaster

Receptors in cell-cell communication lists:
1. dpr1: listed by FlyPhoneDB2; other; high rank; annotation
2. dpr2: listed by FlyPhoneDB2; other; high rank; annotation
3. dpr3: listed by FlyPhoneDB2; other; high rank; annotation
4. dpr4: listed by FlyPhoneDB2; other; high rank; annotation
5. dpr5: listed by FlyPhoneDB2; other; high rank; annotation